Organism: Escherichia coli K-12 MG1655
General function: transcription, DNA-templated
Specific function: Negative regulator of allantoin and glyoxylate utilization operons. Binds to the gcl promoter and to the allS-allA intergenic region. Binding to DNA is abolished by glyoxylate.

## Gene Ontology
Function: cellular response to DNA damage stimulus; DNA binding; identical protein binding; negative regulation of transcription, DNA-templated; protein-DNA complex; sequence-specific DNA binding transcription factor activity; transcription, DNA-templated

Protein: HTH-type transcriptional repressor AllR (allR, b0506, UniProt P0ACN4)